The Arenicin (Arenicin) Family (TC 1.C.81)

Transporter Classification Database family. Class 1: Channels/Pores; subclass 1.C: Pore-Forming Toxins (Proteins and Peptides).

The solution structure and the mode of action of arenicin isoform 1, an antimicrobial peptide with a unique 18-residue loop structure, from the lugworm Arenicola marina have been elucidated (Andra et al., 2007). Arenicin folds into a two-stranded anti-parallel β-sheet. It exhibits high antibacterial activity against Gram-negative and positive bacteria, as well as yeast. Bacterial killing occurs within minutes and is accompanied by membrane permeabilisation, membrane detachment, and release of cytoplasmic constituents (Andra et al., 2007). Arenicin is a hydrophilic protein, 202 aas long with a single N-terminal hydrophobic region. The last 21 residues (182-202 aas) form the processed active peptide. The protein also contains a BRICHOS domain (pfam 64089) found in proteins involved in dementia and cancer. The full length protein is homologous to the chondromodulin-1 precursor (P17404) also called 'leukocyte cell-derived chemotaxin-1' of H. sapiens.